MNXR157912: Geranyl-diphosphate transtransferase (adding 7 isopentenyl units)

Reaction: (2E)-geranyl diphosphate + 7 isopentenyl diphosphate = All-trans-Nonaprenyl diphosphate + 7 diphosphate
Not balanced or not checked.

The same reaction in each source database:
- BiGG GRDPTT7 (Geranyl-diphosphate transtransferase (adding 7 isopentenyl units)): 7 Diphosphate + All-trans-Nonaprenyl diphosphate = Geranyl diphosphate + H+ + 7 Isopentenyl diphosphate
- BiGG NPDPS (Nonaprenyl-diphosphate synthase (gyeranyl-diphosphate specific)): 7 Diphosphate + All-trans-Nonaprenyl diphosphate = Geranyl diphosphate + 7 Isopentenyl diphosphate
- BiGG NPDPS_h (All-trans-nonaprenyl-diphosphate synthase [geranyl-diphosphate specific]): 7 Diphosphate + All-trans-Nonaprenyl diphosphate = Geranyl diphosphate + 7 Isopentenyl diphosphate
- BiGG NPDPS_m (All-trans-nonaprenyl-diphosphate synthase [geranyl-diphosphate specific]): 7 Diphosphate + All-trans-Nonaprenyl diphosphate = 7 Isopentenyl diphosphate + Geranyl diphosphate
